MNXR182559: Flavonol 3-sulfotransferase

Reaction: 3'-phosphoadenylyl sulfate (MNXM1104555) + quercetin (MNXM620) = quercetin 3-sulfate (MNXM1591) + PAP (MNXM67597)
Not balanced or not checked.
Compounds:
- 3'-phosphoadenylyl sulfate (MNXM1104555; chebi:58339), C10H11N5O13P2S, charge -4, SMILES NC1=NC=NC2=C1N=CN2[C@@H]1O[C@H](COP(=O)([O-])OS(=O)(=O)[O-])[C@@H](OP(=O)([O-])[O-])[C@H]1O
- quercetin (MNXM620; chebi:57694), C15H9O7, charge -1, SMILES O=C1C(O)=C(C2=CC(O)=C(O)C=C2)OC2=C1C(O)=CC([O-])=C2
- quercetin 3-sulfate (MNXM1591; chebi:58254), C15H8O10S, charge -2, SMILES O=C1C(OS(=O)(=O)[O-])=C(C2=CC(O)=C(O)C=C2)OC2=CC([O-])=CC(O)=C12
- PAP (MNXM67597; chebi:53758), C9H13NO2, charge 0, SMILES OCC(O)CNC1=CC=CC=C1
EC numbers: 2.8.2.25 (flavonol 3-sulfotransferase)

The same reaction in each source database:
- ModelSEED rxn38845 (Flavonol 3-sulfotransferase; FLAVONOL-3-SULFOTRANSFERASE-RXN.c.sorghumexp.CPD-520): 3-phosphoadenylylsulfate + 3 H+ + Quercetin = Quercetin 3-sulfate + PAP
